Caption: Biosynthetic pathway for l-hydroxyphenylglycine. The potential destination of the p-hydroxybenzoylformate (or 3,5-dichloro-p-hydroxybenzoylformate) and Hpg (or 3,5-diClHpg) are shown in the complestatin backbone.
Paper: Molecular cloning and sequence analysis of the complestatin biosynthetic gene cluster. Hsien-Tai Chiu, et al. Proc Natl Acad Sci U S A. 2001 Jul 17;98(15):8548-8553. PMC37473, F3
Pathway figure: Biosynthetic pathway for l-hydroxyphenylglycine
